propineb
Homo sapiens, Comparative Toxicogenomics Database, MeSH C012509

Propineb results in decreased activity of protein:
- PARK7 (PMID 36842454)
